Reaction class: O1a-O7a:*-C7a:C1a-C1a
KEGG reaction class RC00461 (atom-type changes at the reaction centre, the different atoms and the matched atoms)

[Substrate-product pairs]
  Methanol / Pectin
  Methanol / Pheophorbide a
  Methanol / Polyneuridine aldehyde
  Methanol / Juvenile hormone I
  Methanol / Peptide diphthine methyl ester
  Methanol / Protein glutamate methyl ester
  Methanol / Ecgonine methyl ester
  Methanol / Methyl acetate
  Methanol / Oxaloacetate 4-methyl ester
  Methanol / Rhodomycin D
  Methanol / O-Methyl anthranilate
  Methanol / Pimeloyl-[acyl-carrier protein] methyl ester
  Methanol / Aclacinomycin T
  Methanol / 4-Carboxy-2-hydroxy-6-methoxy-6-oxohexa-2,4-dienoate
  Methanol / Methyl cinnamate
  Methanol / epsilon-Rhodomycin T
  Methanol / (10S)-Juvenile hormone III diol
  Methanol / Juvenile hormone III
  Methanol / Protein C-terminal S-farnesyl-L-cysteine methyl ester
  Methanol / Juvenile hormone II

[Reactions]
  Pectin + n H2O <=> n Methanol + Pectate (R02362)
  Pheophorbide a + H2O <=> Pyropheophorbide a + Methanol + CO2 (R08974)
  Polyneuridine aldehyde + H2O <=> 16-Epivellosimine + CO2 + Methanol (R05825)
  Juvenile hormone I + H2O <=> Juvenile hormone I acid + Methanol (R10983)
  Peptide diphthine methyl ester + H2O <=> Peptide diphthine + Methanol (R11166)
  Protein glutamate methyl ester + H2O <=> Protein glutamate + Methanol (R02624)
  Ecgonine methyl ester + H2O <=> Ecgonine + Methanol (R06729)
  Methyl acetate + H2O <=> Acetate + Methanol (R10705)
  Oxaloacetate 4-methyl ester + H2O <=> Oxaloacetate + Methanol (R01144)
  Rhodomycin D + H2O <=> 10-Carboxy-13-deoxycarminomycin + Methanol (R06685)
  Pheophorbide a + H2O <=> C-13(2)-Carboxypyropheophorbide a + Methanol (R08975)
  Anthraniloyl-CoA + Methanol <=> CoA + O-Methyl anthranilate (R10681)
  Pimeloyl-[acyl-carrier protein] methyl ester + H2O <=> Pimeloyl-[acyl-carrier protein] + Methanol (R09725)
  Aclacinomycin T + H2O <=> 15-Demethylaclacinomycin T + Methanol (R10545)
  4-Carboxy-2-hydroxy-6-methoxy-6-oxohexa-2,4-dienoate <=> 2-Pyrone-4,6-dicarboxylate + Methanol (R09274)
  trans-Cinnamoyl beta-D-glucoside + Methanol <=> Methyl cinnamate + D-Glucose (R04409)
  4-Carboxy-2-hydroxy-6-methoxy-6-oxohexa-2,4-dienoate + H2O <=> (1E)-4-Oxobut-1-ene-1,2,4-tricarboxylate + Methanol (R09273)
  epsilon-Rhodomycin T + H2O <=> 15-Demethoxy-epsilon-rhodomycin + Methanol (R09337)
  (10S)-Juvenile hormone III diol + H2O <=> (10S)-Juvenile hormone III acid diol + Methanol (R08150)
  Juvenile hormone III + H2O <=> Juvenile hormone III acid + Methanol (R08149)
  Protein C-terminal S-farnesyl-L-cysteine + Methanol <=> Protein C-terminal S-farnesyl-L-cysteine methyl ester + H2O (R09846)
  Juvenile hormone II + H2O <=> Juvenile hormone II acid + Methanol (R04608)

[Pathways]
  Butanoate metabolism (rn00650)

[Orthologs]
  pectinesterase [EC:3.1.1.11] (K01051)
  juvenile-hormone esterase [EC:3.1.1.59] (K01063)
  pimeloyl-[acyl-carrier protein] methyl ester esterase [EC:3.1.1.85] (K02170)
  polyneuridine-aldehyde esterase [EC:3.1.1.78] (K08233)
  pimeloyl-[acyl-carrier protein] methyl ester esterase [EC:3.1.1.85] (K09789)
  pheophorbidase [EC:3.1.1.82] (K13544)
  prenylcysteine alpha-carboxyl methylesterase [EC:3.1.1.-] (K15889)
  10-carbomethoxy-13-deoxycarminomycin esterase (K15953)
  aclacinomycin methylesterase [EC:3.1.1.95] (K15957)
  diphthine methyl ester acylhydrolase [EC:3.1.1.97] (K17868)
  methyl acetate hydrolase [EC:3.1.1.114] (K18372)
  pimeloyl-[acyl-carrier protein] methyl ester esterase [EC:3.1.1.85] (K19560)
  pimeloyl-[acyl-carrier protein] methyl ester esterase [EC:3.1.1.85] (K19561)
